Pathway figure: DHA-mediated visceral pain relief by spinal CXCL10/CXCR3/ERK pathway inhibition
Paper: Docosahexaenoic Acid Attenuates Visceral Pain by Suppressing Spinal CXCL10/CXCR3/ERK Signaling. Xi Yin, et al. Nutrients. 2026 Apr;18(7). PMC13075046, F8
Text mining of the figure suggests these Homo sapiens genes: CXCL10

Caption: Mechanism of DHA-mediated visceral pain relief by spinal CXCL10/CXCR3/ERK pathway inhibition. The dot between CXCR3 and phosphorylated ERK represents intermediate signaling molecules in the signaling cascade, which mediate the signal transduction from CXCR3 activation to ERK phosphorylation
